MNXR123464: trehalose-cis-methoxy-mono-mycolate O-mycolyltransferase

Reaction: alpha,alpha-trehalose + trehalose-cis-methoxy-di-mycolate = 2 trehalose-cis-methoxy-mono-mycolate
Mass and charge balanced.
Compounds:
- alpha,alpha-trehalose (MNXM1364185; chebi:16551), C12H22O11, charge 0, SMILES OC[C@H]1O[C@H](O[C@H]2O[C@H](CO)[C@@H](O)[C@H](O)[C@H]2O)[C@H](O)[C@@H](O)[C@@H]1O
- trehalose-cis-methoxy-di-mycolate (MNXM22161; metacycM:CPD1G-852), C182H354O17, charge 0, SMILES CCCCCCCCCCCCCCCCCCCCCCCCC(C(=O)OC[C@H]1O[C@H](O[C@H]2O[C@H](COC(=O)C(CCCCCCCCCCCCCCCCCCCCCCCC)C(O)CCCCCCCCCCCCCCCCCC3CC3CCCCCCCCCCCCCCCCC(OC)C(C)CCCCCCCCCCCCCCCCCC)[C@@H](O)[C@H](O)[C@H]2O)[C@H](O)[C@@H](O)[C@@H]1O)C(O)CCCCCCCCCCCCCCCCCC1CC1CCCCCCCCCCCCCCCCC(OC)C(C)CCCCCCCCCCCCCCCCCC
- trehalose-cis-methoxy-mono-mycolate (MNXM7829; metacycM:CPD1G-1345), C97H188O14, charge 0, SMILES CCCCCCCCCCCCCCCCCCCCCCCCC(C(=O)OC[C@H]1O[C@H](O[C@H]2O[C@H](CO)[C@@H](O)[C@H](O)[C@H]2O)[C@H](O)[C@@H](O)[C@@H]1O)[C@H](O)CCCCCCCCCCCCCCCCCC1CC1CCCCCCCCCCCCCCCCC(OC)C(C)CCCCCCCCCCCCCCCCCC
EC numbers: 2.3.1; 2.3.1.-

The same reaction in each source database:
- MetaCyc RXN1G-1149 (trehalose-cis-methoxy-mono-mycolate O-mycolyltransferase): 2 trehalose-cis-methoxy-mono-mycolate => trehalose-cis-methoxy-di-mycolate + alpha,alpha-trehalose
- ModelSEED rxn26542 (trehalose-cis-methoxy-mono-mycolate O-mycolyltransferase; RXN1G-1149.c): 2 trehalose-cis-methoxy-mono-mycolate = TRHL + trehalose-cis-methoxy-di-mycolate
- ModelSEED rxn26543 (trehalose-cis-methoxy-mono-mycolate O-mycolyltransferase; RXN1G-1149.p): 2 trehalose-cis-methoxy-mono-mycolate = TRHL + trehalose-cis-methoxy-di-mycolate
